Organism: Mycobacterium sp. (strain JLS)

Sub-pathway: CO(2) and NH(3) from urea (urease route)
Step 1 of 1: Urease subunit gamma, gene ureA (Mjls_2834), UniProt A3Q0D7, EC 3.5.1.5
  urea + 2 H2O + H(+) = hydrogencarbonate + 2 NH4(+) [RHEA:20557]
  Location: Cytoplasm
  Evidence for the pathway: by sequence model
Step 1 of 1: Urease subunit beta, gene ureB (Mjls_2833), UniProt A3Q0D6, EC 3.5.1.5
  urea + 2 H2O + H(+) = hydrogencarbonate + 2 NH4(+) [RHEA:20557]
  Location: Cytoplasm
  Evidence for the pathway: by sequence model
Step 1 of 1: Urease subunit alpha, gene ureC (Mjls_2832), UniProt A3Q0D5, EC 3.5.1.5
  urea + 2 H2O + H(+) = hydrogencarbonate + 2 NH4(+) [RHEA:20557]
  Cofactors: Ni cation
  Location: Cytoplasm
  Evidence for the pathway: by sequence model

Pathway: urea degradation (nitrogen metabolism) in Mycobacterium sp. (strain JLS).
